Automatic matches of the figure's words to Homo sapiens gene names (unchecked): ATIC, FAS, LDLR, HMGCR

Caption: Regulation of hepatic HNF4α expression by insulin: involvement of SREBPs and proposed liver impairments. Hyperinsulinemia commonly found in type 2 diabetes leads to increased levels of activated SREBPs in the liver (reviewed in Refs. , , and ), which in turn down-regulate the expression of the HNF4α P1 promoter (this study). Lower HNF4α protein results in decreased activation of HNF4α target genes, which in concert with increased expression of SREBP target genes, could lead to dysregulation of lipid metabolism and eventually to hepatic steatosis (fatty liver), a common complication of type 2 diabetes. SREBP proteins also negatively affect the function of the hepatic HNF4α protein (,,). Accumulation of lipids in the liver can lead to insulin resistance, triggering a feed-forward effect and aggravating the disease. See text for additional details and a discussion of the role of other factors in the insulin pathway and the effects on carbohydrate metabolism.
Paper: Down-Regulation of Hepatic HNF4α Gene Expression during Hyperinsulinemia via SREBPs. Xuefen Xie, et al. Mol Endocrinol. 2009 Apr;23(4):434-443. PMC2667705, F7
Pathway figure: Regulation of hepatic HNF4A expression by insulin: involvement of SREBPs and proposed liver impairments
